# Hemoglobin E complex
Organism: Homo sapiens
Complex Portal accession: CPX-2927
Also called: HbE complex; embryonic hemoglobin Gower-II complex; Haemoglobin E complex; Hemoglobin alpha-epsilon complex; 2xHBA2:2xHBE; HBA-HBE complex; HBA1-HBE complex; HBA2-HBE complex; HBA1-HBE heterotetramer; HBA2-HBE heterotetramer; HBA-HBE heterotetramer; embryonic hemoglobin alpha-epsilon complex; embryonic hemoglobin E complex; embryonic hemoglobin Gower-2 complex
Assembly: Heterotetramer

Embryonic hemoglobin E (HbE) complex is the main embryonic hemoglobin type, expressed predominantly in fetal liver and embryonic erythrocytes. Binds and transports oxygen and carbon dioxide to/from the peripheral tissues. It replaces embryonic Gower-1 hemoglobin (CPX-2928) and is itself replaced by fetal hemoglobin (CPX-2932, CPX-2933) after about 8 weeks gestation.

Properties: Two alpha chains and two epsilon chains. Each chain has a heme b group attached to it containing either an Fe2+ or Fe3+ ion. Oxygen only binds to Fe2+ ions, not Fe3+ ions. CO2 binds directly to the protein chains and therefore does not compete with oxygen binding. MW = 64 kD

Gene Ontology: oxygen transporter activity (GO:0005344); carbon dioxide transport (GO:0015670); oxygen transport (GO:0015671); hemoglobin complex (GO:0005833); oxygen binding (GO:0019825); carbon dioxide binding (GO:1902670)

Components:
- heme (CHEBI:30413), 4 copies
- HBE1 (Hemoglobin subunit epsilon, UniProt P02100), 2 copies
- HBA1 (Hemoglobin subunit alpha, UniProt P69905), 2 copies

Disease: Heinz body anemia [MONDO:0007705]: a form of nonspherocytic hemolytic anemia of Dacie type I.; Alpha-thalassemia [MONDO:0011399]: Alpha-thalassemia is an inherited hemoglobinopathy characterized by impaired synthesis of alpha-globin chains leading to a variable clinical picture depending on the number of affected alleles. The disease can be classified into clinical subtypes of increasing severity: silent alpha thalassemia, alpha thalassemia trait (or alpha thalassemia minor), hemoglobin H disease (HbH, [Orphanet:93616]), and Hb Bart's hydrops fetalis [Orphanet:163596]. A rare form called alpha-thalassemia-intellectual deficit syndrome linked to chromosome 16 (16p13.3) has also been identified. Alpha thalassemia trait causes microcytosis and hypochromia with absent or mild anemia (often detected on routine blood tests), generally with no other symptoms. HbH patients develop moderate hemolytic anemia with variable amounts of HbH along with occasionally severe splenomegaly, sometimes complicated by hypersplenism. Hb Bart's hydrops fetalis involves a severe deficiency in alpha-globin with serious developmental implications. Alpha-thalassemia-intellectual deficit syndrome is characterized by very mild to severe anemia associated with developmental abnormalities.
PDB structures: 1a9w
Evidence: physical interaction evidence used in manual assertion (ECO:0000353); intact:EBI-9207629
References: PMID 9665850, PMID 11159543, PMID 7543751, PMID 19740759